MNXR201096: reaction in the MetaNetX namespace

Reaction: diphosphate + gamma-gurjunene = (2E,6E)-farnesyl diphosphate
Mass and charge balanced.
Compounds:
- diphosphate (MNXM11; chebi:33019), HO7P2, charge -3, SMILES [H]OP(=O)([O-])OP(=O)([O-])[O-]
- gamma-gurjunene (MNXM1372804; chebi:178033), C15H24, charge 0, SMILES C=C(C)C1C=C2C(C)CCC2C(C)CC1
- (2E,6E)-farnesyl diphosphate (MNXM1363833; chebi:175763), C15H25O7P2, charge -3, SMILES CC(C)=CCC/C(C)=C/CC/C(C)=C/COP(=O)([O-])OP(=O)([O-])[O-]

The same reaction in each source database:
- Rhea 68400: (2E,6E)-farnesyl diphosphate = gamma-gurjunene + diphosphate
